Text mining of the figure suggests these Homo sapiens genes: LAMP1, CETP, GP9, CAV2, CD36, FLI1, CD24, MADD, HNRNPA1

Caption: A sample result following Ingenuity Pathway Analysis with microarray data mapped onto known pathways for rapid interpretation of the biological significance of experimental data. Protein-protein associations are indicated by edges containing single lines, whereas proteins that act upon another protein (controlling their expression) are indicated by arrows. Dotted lines represent indirect interactions. Proteins having higher expressions in pioglitazone-treated cells are shaded darker grey, those with lower expression are shaded lighter grey.
Paper: PPARγ targeted oral cancer treatment and additional utility of genomics analytic techniques. Nathan Handley, et al. Laryngoscope. ;127(4):E124-E131. PMC5360511, F5
Pathway figure: PPARG targeted oral cancer treatment and additional utility of genomics analytic techniques
